MNXR185270: reaction in the MetaNetX namespace

Reaction: 2 H(+) (MNXM1) + 2,4-dibromophenol (MNXM34511) + 2 Reduced-ferredoxins (MNXM681091) + O2 (MNXM735438) + 3,5-dibromobenzene-1,2-diol (MNXM746116) = 2 Oxidized-ferredoxins (MNXM588581) + 6,6'-oxybis(2,4-dibromophenol) (MNXM818699) + 2 H2O (WATER)
Mass and charge balanced.
Compounds:
- H(+) (MNXM1; mnx:PROTON), H, charge 1, SMILES [H+]
- 2,4-dibromophenol (MNXM34511; chebi:34238), C6H4Br2O, charge 0, SMILES OC1=C(Br)C=C(Br)C=C1
- Reduced-ferredoxins (MNXM681091; seedM:cpd28082), Fe2S2*8, charge 5, SMILES [*][*][Fe+2]1([*][*])S[Fe+3]([*][*])([*][*])S1
- O2 (MNXM735438; chebi:15379), O2, charge 0, SMILES O=O
- 3,5-dibromobenzene-1,2-diol (MNXM746116; chebi:140214), C6H4Br2O2, charge 0, SMILES OC1=C(O)C(Br)=CC(Br)=C1
- Oxidized-ferredoxins (MNXM588581; seedM:cpd27757), Fe2S2*8, charge 6, SMILES [*][*][Fe+3]1([*][*])S[Fe+3]([*][*])([*][*])S1
- 6,6'-oxybis(2,4-dibromophenol) (MNXM818699; metacycM:CPD-20591), C12H6Br4O3, charge 0, SMILES OC1=C(Br)C=C(Br)C=C1OC1=C(O)C(Br)=CC(Br)=C1
- H2O (WATER; mnx:WATER), H2O, charge 0, SMILES [H]O[H]

The same reaction in each source database:
- ModelSEED rxn43618: O2 + H+ + 2,4-Dibromophenol + 2 Reduced-ferredoxins + 3,5-dibromobenzene-1,2-diol = 2 H2O + 2 Oxidized-ferredoxins + 2,6'OH-BDE80
